Metabolic alterations in pancreatic cancers
Harnessing metabolic dependencies in pancreatic cancers. Joel Encarnación-Rosado, et al. Nat Rev Gastroenterol Hepatol. ;18(7):482-492. PMC8249349, F1

(A) In pancreatic cancer cells, oncogenic KRASG12D upregulates the uptake of glucose and enhances glycolysis. Additionally, glycolytic intermediates are shunted into the pentose phosphate pathway (PPP) and the hexosamine biosynthesis pathway. Ultimately, this metabolic rewiring produces metabolites required for the synthesis of DNA and/or RNA and substrates for glycosylation. (B) In pancreatic cancers, the non-essential amino acid glutamine is metabolized by a non-canonical pathway, whereby glutamine-derived glutamate is converted into aspartate. Aspartate is transported into the cytosol where it undergoes a series of metabolic reactions that ultimately lead to increased NADPH production contributing to redox balance. Abbreviations: HK, Hexokinase; GFAT, Glucosamine—fructose-6-phosphate aminotransferase isomerizing; GlcNAc, Uridine diphosphate N-acetylglucosamine; Gln, Glutamine; Glu, Glutamate; Ala, Alanine; Asp, Aspartate; Cit, Citrate; Suc, Succinate; Fum, Fumarate; Mal, Malate; OAA, Oxaloacetic acid.

Candidate Homo sapiens genes, from OCR of the figure and alias matching: RPE, RPIA, HK2, HK1, GOT2, GLS, MDH1, MAL, ME1, CIT
Candidate Mus musculus genes, from OCR of the figure and alias matching: Rpe, Rpia, Hk2, Hk1, Got2, Gls, Mdh1, Mal, Cit, H20
